ORM2, Orm2p (Saccharomyces cerevisiae S288c)
============================================

Lipid-related gene in the LIPID MAPS Proteome Database (LMP007156). Gene ID 851064. UniProt Q06144.

Synonyms: -
Alternate names: Orm2p
Function: Component of the SPOTS complex that acts as a negative regulator of sphingolipid synthesis. Acts by inhibiting serine palmitoyltransferases (LCB1 and LCB2) activity. {ECO:0000269 PubMed:20182505}.
Ptm: Phosphorylated in case of disruption of sphingolipid synthesis. Phosphorylation regulates inhibitory activity of serine palmitoyltransferases (LCB1 and LCB2). {ECO:0000269 PubMed:17330950, ECO:0000269 PubMed:19779198, ECO:0000269 PubMed:20182505}.
Similarity: Belongs to the ORM family. {ECO:0000305}.
Subcellular Location: Endoplasmic reticulum membrane {ECO:0000269 PubMed:14562095, ECO:0000269 PubMed:20182505}; Multi- pass membrane protein {ECO:0000269 PubMed:14562095, ECO:0000269 PubMed:20182505}.
Subunit: Component of the SPOTS complex, at least composed of LCB1/2 (LCB1 and/or LCB2), ORM1/2 (ORM1 and/or ORM2), SAC1 and TSC3. {ECO:0000269 PubMed:20182505}.
GO process: cellular sphingolipid homeostasis (IMP); negative regulation of sphingolipid biosynthetic process (IMP); response to unfolded protein (IMP)
GO component: SPOTS complex (IDA); endoplasmic reticulum (IDA); integral component of membrane (IEA)